Pathway: gluconeogenesis
Organism: Anaeromyxobacter sp. (strain K)

Class: Carbohydrate biosynthesis

Member: Phosphoenolpyruvate carboxykinase [GTP], gene pckG (AnaeK_3734), UniProt B4UDY7, EC 4.1.1.32
  oxaloacetate + GTP = phosphoenolpyruvate + GDP + CO2 [RHEA:10388]
  Cofactors: Mn(2+)
  Location: Cytoplasm
  Evidence for the pathway: by sequence model
Member: Glucose-6-phosphate isomerase, gene pgi (AnaeK_3178), UniProt B4ULW4, EC 5.3.1.9
  alpha-D-glucose 6-phosphate = beta-D-fructose 6-phosphate [RHEA:11816]
  Location: Cytoplasm
  Evidence for the pathway: by sequence model
